Candidate Homo sapiens genes, from OCR of the figure and alias matching: IFNG, MTOR, ULK1, RAB14

Caption: Schematic representation of ManLAM and PIM action on phagosome maturation and autophagy. Right part: After phagocytosis, mycobacteria reside in a vacuole, called phagosome. Phagosome maturation consists in a series of fusion events with exocytic and endocytic pathways. One key step is the delivery of Cathepsin D and H+-ATPase subunit Vo from Trans-Golgi-Network (TGN) to the phagosome. This step is mediated by tethering protein EEA1 which is recruited to the phagosome by small GTPase Rab5 and phosphatidylinositol 3-phosphate (PI3P). ManLAM blocks phagosome maturation through inhibition of Ca2+/CaM/CaMKII signaling pathway involved in PI3P production by type III PI3Kinase hVPS34. ManLAM can also block phagosome maturation by engaging mannose receptor and disrupting membrane microdomains, rafts, however, the link with Ca2+/CaM signaling has not been studied. PIMs, ManLAM precursor, impair phagosome maturation by stimulating fusion between phagosome and early endosomes. Mycobacterium tuberculosis recruits Rab14 to phagosome to promote early endosome fusion thus impairs phagosome maturation. It remains to be established whether PIMs promotes early endosome fusion through Rab14 recruitment. Left part: Mammalian target of rapamycin (mTOR) kinase, activated by Ser/Thr kinase Akt and inhibited by AMP-activated Protein Kinase (AMPK), is a master repressor of autophagy. Beclin-1, an autophagy-related protein in complex with hVPS34, is essential for autophagy. Beclin-1/hVPS34 complex is activated by AMPK and repressed by Bcl-2. ULK1, another important autophagy-related protein, is activated by AMPK and inhibited by mTOR. Ca2+ influx has been shown to activate AMPK, hVPS34, and represses Bcl-2 expression. IFNγ induces autophagy. Based on known effects of ManLAM on Ca2+ influx, Bcl-2, Akt and IFNγ signaling, we postulate that ManLAM might inhibit autophagy by targeting Beclin-1/hVPS34 complex, Akt/mTOR or IFNγ pathways. The relationship between effects of ManLAM on these different signaling pathways and autophagy awaits investigation. Arrows and characters are represented in gray to indicate that the molecular mechanisms of LAM action on autophagy are hypothetical.
Paper: Manipulation of the endocytic pathway and phagocyte functions by Mycobacterium tuberculosis lipoarabinomannan. Isabelle Vergne, et al. Front Cell Infect Microbiol. 2014;4:187. PMC4290680, Figure 2
Pathway figure: ManLAM and PIM action on phagosome maturation and autophagy
